drp (ZFIN:ZDB-GENE-070117-2028)
GO-CAM causal activity model. Organism: Danio rerio.

Annotated activities:
- ZDB-GENE-070117-2028 acts causally upstream of or within pigmentation [mutant phenotype: PMID 9007256]